MNXR167261: reaction in the MetaNetX namespace

Reaction: 2-methylsulfanyl-N(6)-L-threonylcarbamoyladenosine(37) in tRNA + S-adenosyl-L-homocysteine = 2-sulfanyl-N(6)-L-threonylcarbamoyladenosine(37) in tRNA + S-adenosyl-L-methionine
Not balanced or not checked.
Compounds:
- 2-methylsulfanyl-N(6)-L-threonylcarbamoyladenosine(37) in tRNA (MNXM1090239; rheaG:11092)
- S-adenosyl-L-homocysteine (MNXM1102167; chebi:57856), C14H20N6O5S, charge 0, SMILES NC1=NC=NC2=C1N=CN2[C@@H]1O[C@H](CSCC[C@H]([NH3+])C(=O)[O-])[C@@H](O)[C@H]1O
- 2-sulfanyl-N(6)-L-threonylcarbamoyladenosine(37) in tRNA (MNXM1090240; rheaG:11093)
- S-adenosyl-L-methionine (MNXM1363767; chebi:59789), C15H23N6O5S, charge 1, SMILES C[S+](CC[C@H]([NH3+])C(=O)[O-])C[C@H]1O[C@@H](N2C=NC3=C2N=CN=C3N)[C@H](O)[C@@H]1O

The same reaction in each source database:
- Rhea 37079: 2-sulfanyl-N(6)-L-threonylcarbamoyladenosine(37) in tRNA + S-adenosyl-L-methionine = 2-methylsulfanyl-N(6)-L-threonylcarbamoyladenosine(37) in tRNA + S-adenosyl-L-homocysteine + H(+)
